Pathway figure: BMP signaling pathways
Paper: The Role of Bone Morphogenetic Protein 7 (BMP-7) in Inflammation in Heart Diseases. Chandrakala Aluganti Narasimhulu, et al. Cells. 2020 Feb;9(2):280. PMC7073173, Figure 2
Possible Homo sapiens genes, matched automatically to the figure's text: BMP7, XIAP, MTOR

Caption: BMP signaling pathways. BMP-7 transduces signals in target cells by binding to a specific membrane bound receptor BMPR2 and phosphorylates BMPR1, which activates both canonical and non-canonical pathways. In the canonical pathway, activated BMPR2 leads to phosphorylation of Smad-1/5/8 which complexes with Smad-4 and translocate the signal. In the non-canonical pathway, p38 MAPK, JNK, ERK and NFKB were activated via the activation of XIAP, TAK1 and TAB1 whereas PI3K, Akt were activated by both BMPR2 and Smad-1/5/8. Altogether, this influences the different transcription factors and regulates the gene expression. BMP: Bone morphogenetic protein; BMPR: Bone morphogenetic protein receptor; XIAP: X-linked inhibitor of apoptosis protein; TAK1:TGF-beta activated kinase 1; TAB1: TAK1 binding protein; Runx2: Run-related transcription factor 2; MAPK: Mitogen-activated protein kinase; JNK: c-Jun-N terminal Kinase; ERK: Extracellular signal-regulated kinase; PI3K: Phosphotidylinositol 3 kinase; Akt: RAC-alpha serine/threonine-protein kinase; mTOR: mammalian target of rapamycin.
